Pathway figure: PI3K/Akt/mTOR signaling pathway
Paper: The Biological Role of PI3K Pathway in Lung Cancer. Evangelos G. Sarris, et al. Pharmaceuticals (Basel). 2012 Nov;5(11):1236-1264. PMC3816662, F1
Automatic matches of the figure's words to Homo sapiens gene names (unchecked): PTEN, MLST8, RICTOR, PDK1, MTOR, BAD, TSC2, MDM2, TSC1, RHEB, MYC, CCND1, BCL2, EIF4E
Automatic matches of the figure's words to Mus musculus gene names (unchecked): ras, Pten, Mlst8, Rictor, Pdk1, Mtor, Bad, Tsc2, Mdm2, Tsc1, Rheb, Myc, Ccnd1, Bcl2, Eif4e

Caption: The PI3K/Akt/mTOR signaling pathway.
